Pathway figure: PVR’s role in immunomodulation
Paper: Targeting the “PVR–TIGIT axis” with immune checkpoint therapies. Laurent Gorvel, et al. F1000Res. 2020;9:F1000 Faculty Rev-354. PMC7222031, F2
Candidate Homo sapiens genes, from OCR of the figure and alias matching: APCS, NECTIN2, PVR, TIGIT, CD96

Caption: A. Classical role of PVR in synapse signaling, tweaking the immune response toward a pro-tumoral profile. B. Using an antagonistic mAb directed against PVR would block its interaction with TIGIT, CD96, and DNAM-1. This would partially inhibit the signaling pathway, as the synapse would be maintained by Nectin-2 but with a much weaker affinity. Upon blockade, DNAM-1 expression would be upregulated in effector cells. APC, antigen-presenting cell; DNAM-1, DNAX accessory molecule-1; mAb, monoclonal antibody; NK, natural killer; PVR, poliovirus receptor; TIGIT, T Cell Immunoreceptor with Ig and ITIM domains.
